a In tumor cells expressing ERB (MDA-MB-231, MCF-7), Gamma- and D-T3 bind to and activate the ERB receptor, inducing the expression of pro-apoptotic genes such as MIC-1, EGR-1, and cathepsin-D, finally triggering apoptosis
Tocotrienols induce endoplasmic reticulum stress and apoptosis in cervical cancer cells. Raffaella Comitato, et al. Genes Nutr. 2016;11:32. PMC5180413, F10

a In tumor cells expressing ERβ (MDA-MB-231, MCF-7), γ- and δ-T3 bind to and activate the ERβ receptor, inducing the expression of pro-apoptotic genes such as MIC-1, EGR-1, and cathepsin-D, finally triggering apoptosis. More details about this mechanism are described in (6). Also in these cell types, a contribution by pro-apoptotic signals originating from EndoR is not to be excluded. b In tumor cells not expressing any of the canonical forms of ERs (ERα and ERβ), γ- and δ-T3 induce EndoR stress activating Ca2+ release in the cytoplasm. Overall, the treatment with specific forms of T3, but not α-TOC, is associated with specific Ca-dependent signals involved in the unfolded protein response (UPR), the core pathway to cope with EndoR stress in eukaryotic cells. In particular, Ca2+ release is followed by the activation of IRE-1, which in turn activates XBP-1 splicing, the binding of this latter to DNA, and the subsequent induction of the expression of pro-apoptotic genes. The expression of other genes associated with EndoR stress (PERK and ATF-6) is not significantly affected by T3. Our data also provide ground to speculate about the presence of a putative (orphan) receptor, possibly located at the level of the cellular membrane able to bind T3 and other estrogen mimetics such as ICI-182,730. This mechanism could be active in several cell types, independently of the presence of functional ERs

Candidate Homo sapiens genes, from OCR of the figure and alias matching: ATF6, XBP1, EGR1
